Organism: Homo sapiens

Function:
Cytokine that binds to TNFRSF13B/TACI and TNFRSF17/BCMA. TNFSF13/APRIL binds to the same 2 receptors. Together, they form a 2 ligands -2 receptors pathway involved in the stimulation of B- and T-cell function and the regulation of humoral immunity. A third B-cell specific BAFF-receptor (BAFFR/BR3) promotes the survival of mature B-cells and the B-cell response.

Enzyme or complex: TALL1 homo-oligomer complex (Tumor necrosis factor ligand superfamily member 13B, TNFSF13B, UniProt Q9Y275)